Pathway figure: Small Molecules and Their Effect on the Molecular Mechanisms of Early Retinal Organoid Development
Paper: The Role of Small Molecules and Their Effect on the Molecular Mechanisms of Early Retinal Organoid Development. Philip E. Wagstaff, et al. Int J Mol Sci. 2021 Jul;22(13):7081. PMC8268497, F5
Candidate Mus musculus genes, from OCR of the figure and alias matching: Ctnnb1, Lrp5, Lrp6, Apc

Caption: The canonical Wnt signaling pathway. (Left) Cells not activated by Wnt signaling exist in an “OFF state”. In the “OFF State” a so-called destruction complex is formed, comprised of Axin, CK1α, APC and GSK-3β. The complex phosphorylates (P) β-Catenin, which leads to its degradation. (Right) Wnt binds to the cell membrane receptor Frizzled (Fz), which turns the cell into an “ON State”. Frizzled then forms a complex with LRP-5/-6, which results in the recruitment of Disheveled (Dsh), a phosphoprotein. Dsh interacts with the destruction complex and translocates it to the membrane. Here, Axin binds to LRP-5/-6 and the destruction complex is degraded. This allows β-Catenin to accumulate in the cytoplasm and subsequently enter the nucleus, where it activates transcription of the TCF/LEF.
